Mir96 (MGI:MGI:3619440)
Organism: Mus musculus
Type: Gene Ontology causal activity model

Annotated activities:
- Mir96 acts causally upstream of or within adult locomotory behavior [mutant phenotype: PMID 19363478]
- Mir96 acts causally upstream of or within retina development in camera-type eye (results in development of retina) [genetic interaction: PMID 23341629]
- Mir96 acts causally upstream of or within auditory receptor cell morphogenesis [mutant phenotype: PMID 19363478]
- Mir96 acts causally upstream of or within sensory perception of sound [mutant phenotype: PMID 19363478]
- Mir96 acts causally upstream of or within regulation of gene expression [genetic interaction: PMID 23341629]
- Mir96 acts causally upstream of or within retinal cone cell development [genetic interaction: PMID 23341629]
- Mir96 acts causally upstream of or within cellular response to leukemia inhibitory factor [expression pattern: PMID 20439489]
- Mir96 acts causally upstream of or within female sex differentiation [expression pattern: PMID 23946534]